UMP biosynthesis via de novo pathway in Candida dubliniensis (strain CD36 / ATCC MYA-646 / CBS 7987 / NCPF 3949 / NRRL Y-17841) (Yeast)

Class: Pyrimidine metabolism

Sub-pathway: UMP from orotate
Step 2 of 2: Orotidine 5'-phosphate decarboxylase, gene URA3, UniProt Q9C150, EC 4.1.1.23
  orotidine 5'-phosphate + H(+) = UMP + CO2 [RHEA:11596]
